Tartrazine
Bos taurus, Comparative Toxicogenomics Database, MeSH D013645

Interactions in context:
- Tartrazine affects the folding of and affects the polymerization of ALB protein (PMID 29028503)

Effects on cell and tissue processes:
- Tartrazine affects amyloid fibril formation (PMID 29028503)
